Candidate Homo sapiens genes, from OCR of the figure and alias matching: BMP2, SMAD5, SMAD1, ATG5, ATG7, CAT

Caption: The role of autophagy in the differentiation/function of osteoclast, osteoblast and osteocyte. During RANKL-RANK induced osteoclast differentiation, the protein levels of ATG5/7/12 are increased, accompanied with enhanced conversion from LC3-I to LC3-II and p62 degradation, which plays an essential role in the generation of F-actin ring. Besides differentiation, autophagy also plays decisive roles in osteoclast function, that the physiological levels of Atg5/7/4B are required for lysosomal [containing H+ and cathepsin K (CatK)] trafficking and fusion with the plasma membrane to generate mature ruffled border, as well as to release H+ and cathepsin K to resorb bone. During osteoblast differentiation, the binding of BMP2 to its receptors (BMPR) activates Smad signaling pathway to initiate osteogenesis, which also induced the expression of beclin 1 and LAMP2 (autophagy-related proteins) as well as autophagy pathway. Autophagosomes are utilized for transporting mineral crystals to extracellular matrix and thereby facilitating mineralization. Autophagy reduces oxidative stress during osteoblast differentiation via clearance of damaged mitochondria, which also suppresses RANKL production and hence inhibiting osteoclastogenesis. Compared with osteoblast, the autophagy level is increased in osteocyte, which not only maintains homeostasis of osteocyte, but also guarantees a physiological osteocyte-derived regulation on bone remodeling.
Paper: The Autophagy in Osteoimmonology: Self-Eating, Maintenance, and Beyond. Lan Xiao, et al. Front Endocrinol (Lausanne). 2019;10:490. PMC6689986, F1
Pathway figure: Autophagy in the differentiation/function of osteoclast, osteoblast and osteocyte
